Network: Mutation-inactivated TSH to TSH-TG signaling pathway
KEGG network element N00783, Homo sapiens
Type: Variant

## Definition
TSHB* // TSHR -> GNAS -> ADCY -> cAMP -> PKA -> (TTF1,TTF2,PAX8,CREB) => TG

## Steps
1. TSHB* has lost its interaction with TSHR.
2. TSHR activates GNAS.
3. GNAS activates ADCY (ADCY1, ADCY2, ADCY3, ADCY4, ADCY5, ADCY6, ADCY7, ADCY8, ADCY9).
4. ADCY leads to cAMP (3', 5'-Cyclic AMP).
5. cAMP activates PKA (PRKACA+PRKACB+PRKACG).
6. PKA activates (TTF1,TTF2,PAX8,CREB) ((TTF1, TTF2, PAX8, (CREB3, CREB1, ATF2, ATF6B, CREB3L4, ATF4, CREB3L2, CREB3L3, CREB3L1, CREB5))).
7. (TTF1,TTF2,PAX8,CREB) induces expression of TG.

## Variants
  7252v1 (TSHB*)  TSHB mutation

## Metabolites
  3',5'-Cyclic AMP (C00575)

## Genes
  TSHB; thyroid stimulating hormone subunit beta (GeneID 7252)
  TSHR; thyroid stimulating hormone receptor (GeneID 7253)
  GNAS; GNAS complex locus (GeneID 2778)
  ADCY1; adenylate cyclase 1 (GeneID 107)
  ADCY2; adenylate cyclase 2 (GeneID 108)
  ADCY3; adenylate cyclase 3 (GeneID 109)
  ADCY4; adenylate cyclase 4 (GeneID 196883)
  ADCY5; adenylate cyclase 5 (GeneID 111)
  ADCY6; adenylate cyclase 6 (GeneID 112)
  ADCY7; adenylate cyclase 7 (GeneID 113)
  ADCY8; adenylate cyclase 8 (GeneID 114)
  ADCY9; adenylate cyclase 9 (GeneID 115)
  PRKACA; protein kinase cAMP-activated catalytic subunit alpha (GeneID 5566)
  PRKACB; protein kinase cAMP-activated catalytic subunit beta (GeneID 5567)
  PRKACG; protein kinase cAMP-activated catalytic subunit gamma (GeneID 5568)
  TTF1; transcription termination factor 1 (GeneID 7270)
  TTF2; transcription termination factor 2 (GeneID 8458)
  PAX8; paired box 8 (GeneID 7849)
  CREB3; cAMP responsive element binding protein 3 (GeneID 10488)
  CREB1; cAMP responsive element binding protein 1 (GeneID 1385)
  ATF2; activating transcription factor 2 (GeneID 1386)
  ATF6B; activating transcription factor 6 beta (GeneID 1388)
  CREB3L4; cAMP responsive element binding protein 3 like 4 (GeneID 148327)
  ATF4; activating transcription factor 4 (GeneID 468)
  CREB3L2; cAMP responsive element binding protein 3 like 2 (GeneID 64764)
  CREB3L3; cAMP responsive element binding protein 3 like 3 (GeneID 84699)
  CREB3L1; cAMP responsive element binding protein 3 like 1 (GeneID 90993)
  CREB5; cAMP responsive element binding protein 5 (GeneID 9586)
  TG; thyroglobulin (GeneID 7038)

## Network maps
  TRH-TSH-TH signaling (nt06322)

## Diseases
  Congenital nongoitrous hypothyroidism (CHNG) (H00250)

## References
  Vono-Toniolo J and Kopp P. Thyroglobulin gene mutations and other genetic defects associated with congenital hypothyroidism. Arq Bras Endocrinol Metabol 48:70-82 (2004) doi:10.1590/S0004-27302004000100009
  Muthukrishnan J et al. Central hypothyroidism. Indian J Pediatr 77:94-6 (2010) doi:10.1007/s12098-009-0248-1
  Dacou-Voutetakis C et al. Familial hypothyroidism caused by a nonsense mutation in the thyroid-stimulating hormone beta-subunit gene. Am J Hum Genet 46:988-93 (1990) PMID:1971148
  Nicholas AK et al. Molecular spectrum of TSHbeta subunit gene defects in central hypothyroidism in the UK and Ireland. Clin Endocrinol (Oxf) 86:410-418 (2017) doi:10.1111/cen.13149
